Organism: Rhizobium meliloti (strain 1021) (Ensifer meliloti) (Sinorhizobium meliloti)

Member: Fructose-bisphosphate aldolase, gene cbbA (RB0192), UniProt P58336, EC 4.1.2.13
  beta-D-fructose 1,6-bisphosphate = D-glyceraldehyde 3-phosphate + dihydroxyacetone phosphate [RHEA:14729]
  Cofactors: Zn(2+)
Member: Phosphoribulokinase, gene cbbP (RB0194), UniProt P58347, EC 2.7.1.19
  D-ribulose 5-phosphate + ATP = D-ribulose 1,5-bisphosphate + ADP + H(+) [RHEA:19365]
Member: Transketolase, gene cbbT (RB0193), UniProt P58333, EC 2.2.1.1
  D-sedoheptulose 7-phosphate + D-glyceraldehyde 3-phosphate = aldehydo-D-ribose 5-phosphate + D-xylulose 5-phosphate [RHEA:10508]
  Cofactors: Mg(2+), Ca(2+), Mn(2+), Co(2+), thiamine diphosphate
  Function: Catalyzes the transfer of a two-carbon ketol group from a ketose donor to an aldose acceptor, via a covalent intermediate with the cofactor thiamine pyrophosphate (By similarity). Thus, catalyzes the reversible transfer of a two-carbon ketol group from sedoheptulose-7-phosphate to glyceraldehyde-3-phosphate, producing xylulose-5-phosphate and ribose-5-phosphate (By similarity).
  Evidence for the pathway: curator inference

Pathway: Calvin cycle (carbohydrate biosynthesis) in Rhizobium meliloti (strain 1021) (Ensifer meliloti) (Sinorhizobium meliloti).
